Nt5dc3 (MGI:MGI:3513266)
GO-CAM causal activity model. Organism: Mus musculus.

Other statements:
- Nt5dc3 (located in cytosol) [direct assay: PMID 15827139]
- Nt5dc3 (located in mitochondrion) [high throughput direct assay: PMID 18614015]
- Nt5dc3 (part of signaling receptor complex) [sequence orthology: PMID 23382219]